RHEA:14013: bile-salt sulfotransferase

Enzyme classification: EC 2.8.2.14, bile-salt sulfotransferase
Equation: taurolithocholate + 3'-phosphoadenylyl sulfate = taurolithocholate 3-sulfate + adenosine 3',5'-bisphosphate + H(+)
Left side:
- taurolithocholate: CHEBI:17179; formula C26H44NO5S, charge -1; SMILES C[C@H](CCC(=O)NCCS(=O)(=O)[O-])[C@H]1CC[C@H]2[C@@H]3CC[C@@H]4C[C@H](O)CC[C@]4(C)[C@H]3CC[C@]12C
- 3'-phosphoadenylyl sulfate [3'-phosphonato-5'-adenylyl sulfate(4−)]: CHEBI:58339; formula C10H11N5O13P2S, charge -4; SMILES Nc1ncnc2c1ncn2[C@@H]1O[C@H](COP(=O)([O-])OS(=O)(=O)[O-])[C@@H](OP(=O)([O-])[O-])[C@H]1O
Right side:
- taurolithocholate 3-sulfate [taurolithocholic acid sulfate(2−)]: CHEBI:58301; formula C26H43NO8S2, charge -2; SMILES C[C@H](CCC(=O)NCCS(=O)(=O)[O-])[C@H]1CC[C@H]2[C@@H]3CC[C@@H]4C[C@H](OS(=O)(=O)[O-])CC[C@]4(C)[C@H]3CC[C@]12C
- adenosine 3',5'-bisphosphate [adenosine 3',5'-bismonophosphate(4−)]: CHEBI:58343; formula C10H11N5O10P2, charge -4; SMILES Nc1ncnc2c1ncn2[C@@H]1O[C@H](COP(=O)([O-])[O-])[C@@H](OP(=O)([O-])[O-])[C@H]1O
- H(+) [hydron]: CHEBI:15378; formula H, charge 1; SMILES [H+]
Reaction SMILES (left to right): [H][C@]12CC[C@]3([H])[C@]([H])(CC[C@@]4(C)[C@@]3([H])CC[C@]4([H])[C@H](C)CCC(=O)NCCS(=O)(=O)[O-])[C@@]1(C)CC[C@@H](O)C2.NC1=NC=NC2=C1N=CN2[C@@H]1O[C@H](COP(=O)([O-])OS(=O)(=O)[O-])[C@@H](OP(=O)([O-])[O-])[C@H]1O>>[H][C@]12CC[C@]3([H])[C@]([H])(CC[C@@]4(C)[C@@]3([H])CC[C@]4([H])[C@H](C)CCC(=O)NCCS(=O)(=O)[O-])[C@@]1(C)CC[C@@H](OS(=O)(=O)[O-])C2.NC1=NC=NC2=C1N=CN2[C@@H]1O[C@H](COP(=O)([O-])[O-])[C@@H](OP(=O)([O-])[O-])[C@H]1O.[H+]
Status: approved, chemically balanced.
Gene Ontology function: GO:0047704 bile-salt sulfotransferase activity
Cross-references: MetaCyc BILE-SALT-SULFOTRANSFERASE-RXN; Reactome R-HSA-176604.3; KEGG R03987

Enzymes curated in Swiss-Prot (6 proteins, 4 organisms):
- Homo sapiens (Human): SULT2A1, Sulfotransferase 2A1 (Q06520; physiological direction left-to-right; experimental; PMID:20102295, PMID:2268288)
- Rattus norvegicus (Rat): Sult2a1, Sulfotransferase 2A1 (P15709; physiological direction left-to-right; by similarity); Sult2a6, Sulfotransferase 2A6 (P22789; physiological direction left-to-right; experimental; PMID:2754334)
- Macaca fascicularis (Crab-eating macaque) (Cynomolgus monkey): SULT2A1, Sulfotransferase 2A1 (P52842; physiological direction left-to-right; by similarity)
- Mus musculus (Mouse): Sult2a6, Sulfotransferase 2A6 (B2RVI8; physiological direction left-to-right; by similarity); Sult2a1, Sulfotransferase 2A1 (P52843; physiological direction left-to-right; by similarity)

Literature: PMID:2754334, PMID:20102295, PMID:12543708, PMID:3470420
